References for The Viral Pore-forming Membrane Fusion Protein-5 (VMFP5) Family (TC 1.G.5)
============================================================

Roche, S., F.A. Rey, Y. Gaudin, and S. Bressanelli. (2007). Structure of the prefusion form of the vesicular stomatitis virus glycoprotein G. Science 315: 843-848.
Sengupta, T., H. Chakraborty, and B.R. Lentz. (2014). The Transmembrane Domain Peptide of Vesicular Stomatitis Virus Promotes Both Intermediate and Pore Formation during PEG-Mediated Vesicle Fusion. Biophys. J. 107: 1318-1326.
White, J.M., S.E. Delos, M. Brecher, and K. Schornberg. (2008). Structures and mechanisms of viral membrane fusion proteins: multiple variations on a common theme. Crit. Rev. Biochem. Mol. Biol. 43: 189-219.